phosphatidylinositol mannoside tri-mannose (tuberculosis) (cpd15922) in ModelSEED biochemistry

formula C62H114O28P, charge -1, mass 1337.0

BiGG PIM3

Formed in:
- GDP-mannose + phosphatidylinositol mannoside di-mannose (tuberculosis) <=> GDP + H+ + phosphatidylinositol mannoside tri-mannose (tuberculosis) (rxn10701)
Consumed in:
- GDP-mannose + phosphatidylinositol mannoside tri-mannose (tuberculosis) <=> GDP + H+ + phosphatidylinositol mannoside tetra-mannose (tuberculosis) (rxn10745)